A drug

Properties
- Formula: C7H9FN3O2P
- Exact mass: 217.0416
- Mol weight: 217.14

Efficacy
- Antibacterial, Urease inhibitor

Pathways of the targets
- Purine metabolism (ko00230)

The drug described above: Flurofamide (USAN/INN)
KEGG drug D04234

Cross-references
- CAS: 70788-28-2
- PubChem: 47206180
- LigandBox: D04234
- J-GLOBAL: J18.829H
